Organism: Homo sapiens
Source: DisGeNet, disease

Members (5):
- COA5, COA6, COX15, SCO1, SCO2

Category: Cardioencephalomyopathy, Fatal Infantile, due to Cytochrome C Oxidase Deficiency